Data on one enzyme class from the literature (BRENDA)
Reaction: nucleoside triphosphate + AMP = nucleoside diphosphate + ADP

Albrecht, G.J. Purification and properties of nucleoside triphosphate-adenosine monophosphate transphosphorylase from beef heart mitochondria (1970), Biochemistry, 9, 2462-2470.
Organisms: Bos taurus
Reaction and mechanism: nucleoside triphosphate + AMP = nucleoside diphosphate + ADP (mechanism)
Substrates and products: ATP + AMP <=> 2 ADP (poor substrate, highly specific for AMP, phosphorylation at about 5% the rate of ITP); CTP + AMP <=> CDP + ADP (highly specific for AMP, phosphorylation at about 11% the rate of ITP); GTP + AMP <=> GDP + ADP (highly specific for AMP and ADP, in reverse reaction; product: via nucleotide-enzyme complex, no phosphorylated enzyme intermediate); GTP + AMP <=> GDP + ADP (phosphorylation at about 90% the rate of ITP; product: via nucleotide-enzyme complex, no phosphorylated enzyme intermediate); ITP + AMP <=> IDP + ADP (best substrate; product: via nucleotide-enzyme complex, no phosphorylated enzyme intermediate); ITP + AMP <=> IDP + ADP (highly specific for AMP and ADP in reverse reaction; product: via nucleotide-enzyme complex, no phosphorylated enzyme intermediate); ITP + AMP <=> IDP + ADP (no acceptor substrates are 3'-GMP; product: via nucleotide-enzyme complex, no phosphorylated enzyme intermediate); ITP + AMP <=> IDP + ADP (not: IMP, CMP, UMP; product: via nucleotide-enzyme complex, no phosphorylated enzyme intermediate); UTP + AMP <=> UDP + ADP (highly specific for AMP, phosphorylation at about 19% the rate of ITP)
Metals and ions: Ca2+ (activation, 50% as effective as Mg2+); Mg2+ (activation, 4 mM, as good as Mn2+, slightly inhibitory above 4 mM); Mn2+ (activation, as good as Mg2+); no activation by EDTA, cysteamine, GSH or high phosphate concentrations
Inhibitors (-): ADP (reverse reaction, kinetics); AMP (free form, Mg2+ reverses); ATP; GDP (reverse reaction, kinetics); GTP (kinetics); Mg2+ (weak, above 4 mM, activates below); no inhibition by EDTA, GSH, cysteamine or high phosphate concentrations
Ki: 0.73 mM for ATP (pH 8.5, competitive with AMP); 0.74 mM for ATP (pH 8.5, competitive with GTP); 0.77 mM for GDP (pH 8.5); 0.8 mM for GTP (pH 8.5); 0.9 mM for ADP (pH 8.5); 1.6 mM for AMP (pH 8.5)
KM: 0.0012 mM for GDP (pH 8.0, with ADP); 0.033 mM for AMP; 0.056 mM for GTP (pH 8.0, with AMP); 0.29 mM for ADP (pH 8.0, with GDP); 0.63 mM for ITP (pH 8.0, with AMP); 1 mM for ATP (pH 8.0, with of AMP); 7.4 mM for UTP (pH 8.0, with of AMP); 9.1 mM for CTP (pH 8.0, with of AMP)
Specific activity: 135 µmol/min/mg
Localisation: mitochondrion (matrix)
Source tissue: heart
Molecular weight: 52000 Da (gel filtration)
pH optimum: 8.5
pH range: 7-9.7 (about half-maximal activity at pH 7 and 9.7)
Thermal stability: 35% ammonium sulfate, AMP or other substrates enhance thermal stability
Stability: ammonium sulfate or substrates enhance stability; freeze-thawing, dilutions, or low ionic strength decreases activity rapidly; stability increases during purification
Storage: 0°C, partially purified preparation, several weeks; room temperature, 1 week

Pai, E.F.; Schulz, G.E.; Tomasselli, A.G.; Noda, L.H. Preliminary X-ray studies on the GTP: AMP phosphotransferase from beef heart mitochondria (1983), J. Mol. Biol., 164, 347-350.
Organisms: Bos taurus
Natural substrates and products: nucleoside triphosphate + AMP <=> nucleoside diphosphate + ADP (involved in reaction sequence of substrate level phosphorylation)
Substrates and products: GTP + AMP <=> GDP + ADP
Metals and ions: Mg2+ (actual substrate: MgNTP)
Localisation: mitochondrion (matrix)
Source tissue: heart
Crystal structure: x-ray diffraction analysis

Wieland, B.; Tomasselli, A.G.; Noda, L.H.; Frank, R.; Schulz, G.E. The amino acid sequence of GTP:AMP phosphotransferase from beef-heart mitochondria. Extensive homology with cytosolic adenylate kinase (1984), Eur. J. Biochem., 143, 331-339.
Organisms: Bos taurus
Natural substrates and products: nucleoside triphosphate + AMP <=> nucleoside diphosphate + ADP (involved in reaction sequence of substrate level phosphorylation)
Substrates and products: GTP + AMP <=> GDP + ADP
Metals and ions: Mg2+ (actual substrate: MgNTP)
Localisation: mitochondrion (matrix)
Source tissue: heart
Molecular weight: amino acid sequence

Diederichs, K.; Schulz, G.E. Three-dimensional structure of the complex between the mitochondrial matrix adenylate kinase and its substrate AMP (1990), Biochemistry, 29, 8138-8144.
Organisms: Bos taurus
Substrates and products: GTP + AMP -> GDP + ADP
Metals and ions: Mg2+ (actual substrate: MgNTP)
Inhibitors (-): (Adenylyl)5-adenosine
Localisation: mitochondrion (matrix)
Source tissue: heart
Crystal structure: x-ray diffraction analysis

Chiga, M.; Rogers, A.E.; Plaut, G.W.E. Nucleotide transphosphorylases from liver (1961), J. Biol. Chem., 236, 1800-1805.
Organisms: Sus scrofa
Substrates and products: dGTP + dAMP <=> dGDP + dADP; GTP + AMP <=> GDP + ADP (no acceptor substrates are 2'-AMP, 3'-AMP); GTP + AMP <=> GDP + ADP (not: CMP, GMP, IMP, UMP); GTP + AMP <=> GDP + ADP (dAMP can replace AMP); ITP + AMP <=> IDP + ADP (dAMP can replace AMP); ITP + AMP <=> IDP + ADP (not: dCMP, dGMP, TDP, deoxyadenosine)
Metals and ions: Mg2+ (actual substrate: MgNTP); Mn2+ (75% as effective as Mg2+)
Inhibitors (-): AgNO3 (weak); HgCl2 (weak); N-ethylmaleimide (weak); p-hydroxymercuribenzoate (weak)
Specific activity: 17.5 µmol/min/mg
Source tissue: liver
pH optimum: 7.4 (IDP, ADP)
pH range: 6-9 (about half-maximal activity at pH 6 and about 80% of maximal activity at pH 9); 6-9 (at pH 4.5 the activity is about 2% of that at pH 7.4)
Temperature optimum: 25 °C (assay at)
Thermal stability: 5 min, 2 mg protein/ml, stable in 0.1 N HCl; 40 °C (5 min, 2 mg protein/ml, in 0.1 N HCl, 70% loss of activity); 95 °C (5 min, 95% inactivation at pH 7.4, 0.15 M imidazole buffer)
Storage: -20°C to 4°C, a few weeks

Xu, G.; O'Connell, P.; Stevens, J.; White, R. Characterization of human adenylate kinase 3 (AK3) cDNA and mapping of the AK3 pseudogene to an intron of the NF1 gene (1992), Genomics, 13, 537-542.
Organisms: Homo sapiens
Cloning: isozyme 3

Heppel, L.A.; Strominger, J.L.; Maxwell, E.S. Nucleoside monophosphate kinase, II. Transphosphorylation between adenosine monophophate and nucleoside triphosphates (1959), Biochim. Biophys. Acta, 32, 422-430.
Organisms: Bos taurus
Substrates and products: ATP + AMP <=> 2 ADP; CTP + AMP <=> CDP + ADP; GTP + AMP <=> GDP + ADP (not: CMP, GMP, IMP, UMP); ITP + AMP <=> IDP + ADP (no donor substrate is ribose 5'-triphosphate); ITP + AMP <=> IDP + ADP (not: GMP); ITP + AMP <=> IDP + ADP (not: IMP, CMP, UMP); UTP + AMP <=> UDP + ADP
Metals and ions: Mg2+ (requirement, 5-10 mM)
Specific activity: 0.28 µmol/min/mg (UTP)
Source tissue: liver
pH optimum: 7.5 (in presence of ITP + AMP)
pH range: 6-9 (half-maximal activity at pH 6 and pH 9)
Storage: -15°C, 3 years

Gu, Y.; Gordon, D.M.; Amutha, B.; Pain, D. A GTP:AMP phosphotransferase, Adk2p, in Saccharomyces cerevisiae. Role of the C terminus in protein folding/stabilization, thermal tolerance, and enzymatic activity (2005), J. Biol. Chem., 280, 18604-18609.
Organisms: Saccharomyces cerevisiae
Substrates and products: GTP + AMP -> GDP + ADP; ATP + AMP no significant formation of ADP
Specific activity: 0.1 µmol/min/mg (native isoenzyme Adk2p (long) 30°C)
Localisation: mitochondrial matrix
Temperature optimum: 30 °C (soluble isoenzyme Adk2p (short)); 35-55 °C (soluble isoenzyme Adk2p (long))
Thermal stability: 30-65 °C (soluble isoenzyme Adk2p (long), 66% of the maximum activity at 30°C, about 16% activity at 65°C); 35 °C (soluble isoenzyme Adk2p (short) inactivated)
Stability: significant portion of soluble isoenzyme Adk2p (long) remains undigested at 0.02 mg/ml trypsin; soluble isoenzyme Adk2p (long) is completely inactivated at 5.6 M urea; soluble isoenzyme Adk2p (short) is completely degraded at 0.002 mg/ml trypsin; soluble isoenzyme Adk2p (short) is completely inactivated at 1.6 M urea

Ulschmid, J.K.; Rahlfs, S.; Schirmer, R.H.; Becker, K. Adenylate kinase and GTP:AMP phosphotransferase of the malarial parasite Plasmodium falciparum. Central players in cellular energy metabolism (2004), Mol. Biochem. Parasitol., 136, 211-220.
Organisms: Plasmodium falciparum
Substrates and products: ATP + AMP -> 2 ADP; CTP + AMP -> CDP + ADP; GTP + AMP -> GDP + ADP; GTP + IMP -> GDP + IDP; ITP + AMP -> IDP + ADP; GTP + GMP/CMP/UMP activity below 1%, ATP + AMP activity below 1%; UTP + AMP -> UDP + ADP
Metals and ions: Fe (0.3 mol Fe/mol protein)
Inhibitors (-): Atractyloside; guanosine(5')pentaphospho(5')adenosine; not inhibitory at concentrations up to 1 mM: chloroquine, primaquine, artemisinine, mefloquine; P1,P5-di(adenosine-5')pentaphosphate
Ki: 0.00014 mM for guanosine(5')pentaphospho(5')adenosine (25°C, pH 6); 0.00021 mM for guanosine(5')pentaphospho(5')adenosine (25°C, pH 7.4); 0.0114 mM for P1,P5-di(adenosine-5')pentaphosphate (25°C, pH 6)
KM: for ATP (Km for ATP more than 5 mM); 0.13 mM for GTP; 0.21 mM for AMP
Specific activity: 100 µmol/min/mg (25°C)
Molecular weight: 26700 Da (calculated without His-tag)
pH optimum: 6
Cloning: expression in Escherichia coli strain M15

Yang, G.; Yu, X.; Wu, Z.; Xu, J.; Song, L.; Zhang, H.; Hu, X.; Zheng, N.; Guo, L.; Dai, J.; Ji, C.; Gu, S.; Ying, K. Molecular cloning and characterization of a novel adenylate kinase 3 gene from Clonorchis sinensis (2005), Parasitol. Res., 95, 406-412.
Organisms: Clonorchis sinensis
Substrates and products: AMP + GTP -> ADP + GDP
Inhibitors (-): P1,P5-di(adenosine-5')pentaphosphate (more than 70% inhibition by 2.0 mM)
KM: 0.118 mM for AMP; 0.359 mM for GTP
Molecular weight: 26060 Da (calculated)
pH optimum: 8.5
Temperature optimum: 40 °C
Temperature range: 30-60 °C
Cloning: expression in Escherichia coli

Law, A.; Lescar, J.; Hao, Q.; Kotaka, M. Expression, purification, crystallization and preliminary X-ray analysis of Plasmodium falciparum GTP:AMP phosphotransferase (2012), Acta Crystallogr. Sect. F, 68, 671-674.
Organisms: Plasmodium falciparum
Substrates and products: GTP + AMP <=> GDP + ADP; the enzyme does not accept ATP as a substrate
Localisation: mitochondrion
Subunits: x * 30000, SDS-PAGE
Molecular weight: 30000 Da (x * 30000, SDS-PAGE)
Crystal structure: sitting drop vapor diffusion method, using 1.9-2.1 M ammonium sulfate, 0.1 M Tris-HCl pH 8.0
Cloning: expressed in Escherichia coli BL21 (DE3) Rosetta 2 cells
Purification: HisTrap column chromatography and Superdex 200 gel filtration

Ma, J.; Rahlfs, S.; Jortzik, E.; Schirmer, R.H.; Przyborski, J.M.; Becker, K. Subcellular localization of adenylate kinases in Plasmodium falciparum (2012), FEBS Lett., 586, 3037-3043.
Organisms: Plasmodium falciparum
Substrates and products: GTP + AMP <=> GDP + ADP
Localisation: mitochondrion
Cloning: expressed in Escherichia coli

Kong, F.; Binas, B.; Moon, J.H.; Kang, S.S.; Kim, H.J. Differential expression of adenylate kinase 4 in the context of disparate stress response strategies of HEK293 and HepG2 cells (2013), Arch. Biochem. Biophys., 533, 11-17.
Organisms: Homo sapiens
Natural substrates and products: GTP + AMP -> GDP + ADP
Function: malfunction (in HEK-293 cells, RNA inter ference (RNAi) directed against AK4 inhibits proliferation and promotes death. RNAi directed against AK4 inhibits cell proliferation and causes death in both cell types, HEK-293 and Hep-G2, although cell cycle parameters are affected only in Hep-G2 cells. Reductions of AK4 levels are always associated with cell death); physiological function (adenylate kinase isozyme 4 belongs to a family of nucleotide monophosphate kinases involved in energy metabolism. Enzyme AK4 play a role in protection from stress. In HEK-293 cells, hypoxia increases AK4 expression but does not affect proliferation or viability. Hep-G2 cells show much higher AK4 levels, which decrease under hypoxia along with markedly reduced cell proliferation and increased cell death. AK4-mediated stress protection is not limited to one particular death scenario)
Expression: down-regulated (HepG2 cells show high AK4 levels, which decrease under hypoxia); up-regulated (in HEK293 cells, hypoxia increases AK4 expression)
Localisation: mitochondrion
Source tissue: HEK-293 cell; Hep-G2 cell
Variants: expression of RNA interference directed against AK4

Kwon, S.B.; Kim, P.; Woo, H.S.; Kim, T.Y.; Kim, J.Y.; Lee, H.M.; Jang, Y.S.; Kim, E.M.; Yong, T.S.; Seong, B.L. Recombinant adenylate kinase 3 from liver fluke Clonorchis sinensis for histochemical analysis and serodiagnosis of clonorchiasis (2018), Parasitology, 145, 1531-1539 .
Organisms: Clonorchis sinensis
Source tissue: adult (highest in adult stage among three stages of life cycle (expression scores of CsAK3 in egg stage:metacercariae stage:adult stage = 0:2:6)); integument (the enzyme is localized to the subtegumental tissue of Clonorchis sinensis and is excreted into the bile duct of the host); metacercaria (highest in adult stage among three stages of life cycle (expression scores of CsAK3 in egg stage:metacercariae stage:adult stage = 0:2:6))
Cloning: expressed in soluble form in Escherichia coli by fusion to an RNA-interacting domain derived from human Lys-tRNA synthetase
Purification: Ni2+-affinity chromatography
Application: diagnostics (CsAK3, either alone or in combination with other antigens, can be used for improving the clinical diagnosis of clonorchiasis)

Enzyme: EC 2.7.4.10: nucleoside-triphosphate-adenylate kinase.
Class: Transferases > Transferring phosphorus-containing groups > Phosphotransferases with a phosphate group as acceptor
Synonyms: GAK, GTP:AMP phosphotransferase, guanosine triphosphate-adenylate kinase, kinase, nucleoside triphosphate-adenylate (phosphorylating), nucleoside triphosphate-adenosine monophosphate transphosphorylase, nucleoside triphosphate-adenylate kinase, ssozyme 3 of adenylate kinase
KEGG pathways: Biosynthesis of secondary metabolites; Purine metabolism
BRENDA pathways: purine metabolism
MetaCyc pathways: adenosine ribonucleotides de novo biosynthesis; purine deoxyribonucleosides salvage
Heppel 1959, Protein: calf
Gu 2005, Protein: strains BY4741 and D273-10B
Ulschmid 2004, Protein: GAK (Q964H2) (strains HB3 and Dd2)
Yang 2005, Protein: AK3 (Q564A6)
Law 2012, Names used: GAK; GTP:AMP phosphotransferase
Ma 2012, Names used: GAK; GTP:AMP phosphotransferase
Kong 2013, Protein: AK4 (P27144)
Kong 2013, Names used: adenylate kinase 4; AK3; AK4; GTP: AMP phosphotra nsferase
Kwon 2018, Protein: AK3 (Q564A6)
Kwon 2018, Names used: adenylate kinase 3; CsAK3